Fatty acid beta-oxidation in Pseudomonas fluorescens (strain SBW25)

Class: Lipid metabolism

Member: Fatty acid oxidation complex subunit alpha, gene fadB (PFLU_1553), UniProt C3K613, EC 4.2.1.17, 5.1.2.3, 5.3.3.8, 1.1.1.35
  a (3S)-3-hydroxyacyl-CoA + NAD(+) = a 3-oxoacyl-CoA + NADH + H(+) [RHEA:22432]
  a (3S)-3-hydroxyacyl-CoA = a (2E)-enoyl-CoA + H2O [RHEA:16105]
  a 4-saturated-(3S)-3-hydroxyacyl-CoA = a (3E)-enoyl-CoA + H2O [RHEA:20724]
  (3S)-3-hydroxybutanoyl-CoA = (3R)-3-hydroxybutanoyl-CoA [RHEA:21760]
  a (3Z)-enoyl-CoA = a 4-saturated (2E)-enoyl-CoA [RHEA:45900]
  a (3E)-enoyl-CoA = a 4-saturated (2E)-enoyl-CoA [RHEA:45228]
  Function: Involved in the aerobic and anaerobic degradation of long-chain fatty acids via beta-oxidation cycle. Catalyzes the formation of 3-oxoacyl-CoA from enoyl-CoA via L-3-hydroxyacyl-CoA. It can also use D-3-hydroxyacyl-CoA and cis-3-enoyl-CoA as substrate.
  Evidence for the pathway: by sequence model
